Reaction: N-Succinyl-L-phenylalanine <-> N-Succinyl-D-phenylalanine (SABIO-RK)
MetaNetX Reaction: MNXR133947

Geobacillus kaustophilus: Acting on amino acids and derivatives (EC 5.1.1), menC (Q5L1G9). Source: Evolution of enzymatic activities in the enolase superfamily: N-succinylamino acid racemase and a new pathway for the irreversible conversion of D- to L-amino acids (PMID 16584181).
  - N-Succinyl-L-phenylalanine => N-Succinyl-D-phenylalanine; recombinant; pH 7.9, 25 °C; kcat/Km(N-Succinyl-L-phenylalanine) 2.3e+04 ± 2000 M^-1 s^-1, Km(N-Succinyl-L-phenylalanine) 0.0008 ± 0.0002 M, kcat 19 ± 1 s^-1